Organism: Homo sapiens
Source: DisGeNet, disease

Members (6):
ABAT, CHST14, KANSL1, LETM1, MECP2, RRM2B

Category: Floppy Muscles